SBML model, repository ICB-DCM/solverstudy: chan1

Organism: Homo sapiens

Compartments: cell (size 1) GO:0005623

Species
- Active lck: symbol lck_active; initial 0; UniProt P06239 LCK
- Inactive lck: symbol lck_inactive; initial 0; UniProt P06239 LCK
- Total kinase: symbol lck_total; initial 0; UniProt P06239 LCK
- Active phosphatase: symbol phosphatase_active; initial 0.6; UniProt P29350 PTPN6
- Inactive phosphatase: symbol phosphatase_inactive; initial 0.6; UniProt P29350 PTPN6

Reactions
1. Kinase recruitment to T-cell receptor: (nothing) => Inactive lck
   rate = r_l
   GO:0042605
2. Active phosphatase diffusion: Active phosphatase => (nothing)
   rate = d2 * phosphatase_active
3. Kinase inactivation: Active lck => Inactive lck
   modifier: Active phosphatase (raises the rate)
   rate = n1 * lck_active * phosphatase_active
   EC 3.1.3.48, GO:0004725
4. Basal kinase activation: Inactive lck => Active lck
   rate = k1 * lck_inactive
   GO:0032147
5. Catalytic kinase activation: Inactive lck => Active lck
   rate = m1 * lck_active^n * lck_inactive
   GO:0032147
6. Inactive kinase diffusion: Inactive lck => (nothing)
   rate = d0 * lck_inactive
   GO:0050868
7. Active kinase diffusion: Active lck => (nothing)
   rate = d1 * lck_active
   GO:0050868
8. Basal phosphatase activation: Inactive phosphatase => Active phosphatase
   rate = k2 * phosphatase_inactive
   GO:0032516
9. Catalyzed phosphatase activation: Inactive phosphatase => Active phosphatase
   modifier: Active lck (raises the rate)
   rate = m2 * lck_active * phosphatase_inactive
   GO:0032516
10. Phosphatase inactivation: Active phosphatase => Inactive phosphatase
   rate = n2 * phosphatase_active
   GO:0032515

Rules and equations
- lck_total = lck_inactive + lck_active

Parameters
d0 = 0.15 sec inv; d1 = 0.15 sec inv; d2 = 0 sec inv; k1 = 0.01 sec inv; k2 = 0.01 sec inv; m1 = 1; m2 = 1; n = 1.95; n1 = 1; n2 = 0.02 sec inv; r_l = 0 items per time

Events
- Resetting r(l) to 0: when time >= 24, set r_l = 0
- Setting r(l) to 1 : when time >= 10, set r_l = 1